mt-Nd3 (MGI:MGI:102499)
GO-CAM causal activity model. Organism: Mus musculus.

Other statements:
- mt-Nd3 (located in mitochondrion) [high throughput direct assay: PMID 18614015]